Target: COL4A6
Organism: Homo sapiens
Identifier: Q14031
Protein name: Collagen alpha-6(IV) chain

Regulation collected from pathway and interaction resources:
VWF (von Willebrand factor) acts on COL4A6 [Cellinker; PMID 19286885]
AR (Androgen receptor) regulates transcription of COL4A6 [HTRIdb; PMID 20610535]
Binding partners, no direction known: APP [HINT, HPRD, SPIKE; PMID 21832049, 9136074, 16189514]; DCN [HPRD, SPIKE; PMID 10382266, 16189514]; FBLN2 [HPRD, SPIKE; PMID 7500359, 16713569]; MATN2 [HPRD, SPIKE; PMID 12180907, 16713569]; MMP9 [HPRD, SPIKE; PMID 9878537, 16189514]; OSM [HPRD, SPIKE; PMID 11711546, 16189514]; SERPINE2 [HPRD, SPIKE; PMID 8006028, 16189514]

Intercellular roles and location: cell surface ligand, ecm, extracellular, intracellular, secreted